A human gene variant entry

Variations
mutations; OmimVar: 601015

Networks
Lysosome (nt06551)

Diseases
Niemann-Pick disease type C (H00136)

The variant described above: NPC2 mutation
KEGG variant 10577v1, Homo sapiens
Type: Loss of function
Gene: NPC2  NPC intracellular cholesterol transporter 2 isoform 2 precursor

References
Naureckiene S et al. Identification of HE1 as the second gene of Niemann-Pick C disease. Science 290:2298-301 (2000) PMID:11125141
